Quinidine polygalacturonate
KEGG drug D00643
Also called: Cardioquin (TN)

[Properties]
  Formula: C20H24N2O2. (C6H10O7)mon

[Efficacy]
  Antiarrhythmic, Sodium channel blocker

[Targets]
  SCN1A
  SCN2A
  SCN3A
  SCN4A
  SCN5A
  SCN8A
  SCN9A
  SCN10A
  SCN11A

[Pathways of the targets]
  Adrenergic signaling in cardiomyocytes (hsa04261)
  Dopaminergic synapse (hsa04728)

[Metabolism]
  Enzyme: CYP3A4

[Class]
  Cardiovascular agent
  DG01653  Antiarrhythmics
  DG01652  Class I antiarrhythmic agent
  DG01649  Class Ia antiarrhythmic agent
  Metabolizing enzyme substrate
  DG01633  CYP3A/CYP3A4 substrate
  DG02913  CYP3A4 substrate

[Classification]
  Anatomical Therapeutic Chemical (ATC) classification > C CARDIOVASCULAR SYSTEM > C01 CARDIAC THERAPY > C01B ANTIARRHYTHMICS, CLASS I AND III > C01BA Antiarrhythmics, class Ia > C01BA01 Quinidine
  Drug groups > Cardiovascular agent > DG01653  Antiarrhythmics > DG01652  Class I antiarrhythmic agent > DG01649  Class Ia antiarrhythmic agent > DG00192  Quinidine
  Drug groups > Metabolizing enzyme substrate > DG01633  CYP3A/CYP3A4 substrate > DG02913  CYP3A4 substrate > DG00192  Quinidine
  Target-based classification of drugs > Ion channels > Voltage-gated ion channels > Sodium channels > SCN1A
  Target-based classification of drugs > Ion channels > Voltage-gated ion channels > Sodium channels > SCN2A
  Target-based classification of drugs > Ion channels > Voltage-gated ion channels > Sodium channels > SCN3A
  Target-based classification of drugs > Ion channels > Voltage-gated ion channels > Sodium channels > SCN4A
  Target-based classification of drugs > Ion channels > Voltage-gated ion channels > Sodium channels > SCN5A
  Target-based classification of drugs > Ion channels > Voltage-gated ion channels > Sodium channels > SCN8A
  Target-based classification of drugs > Ion channels > Voltage-gated ion channels > Sodium channels > SCN9A
  Target-based classification of drugs > Ion channels > Voltage-gated ion channels > Sodium channels > SCN10A
  Target-based classification of drugs > Ion channels > Voltage-gated ion channels > Sodium channels > SCN11A
  Drug metabolizing enzymes and transporters [br08309.html] > Drug metabolizing enzymes

[Comment]
  ATC code: C01BA01
  Chemical structure group: DG00192
  Product (DG00192): D00642<US> D02272<JP/US>

[Cross-references]
  CAS: 27555-34-6
  PubChem: 7847709
  ChEBI: 28569
  LigandBox: D00643
